ARAF protein (gene ARAF, UniProt Q2KJA0, BMDBP01178)

Organism: Bos taurus
Type: enzyme
General function: Involved in ATP binding

Associated metabolites:
ADP